Organism: Mus musculus
Source: PhosphoSitePlus regulatory sites

Modified sites with a known effect (1):
- T172 phosphorylation: SRPCSNRtSGISMGY | function: molecular association, regulation | protein binding: RAC1 (induced) | note: necessary for Rac activation by junctions | PMID 22105346

Protein: Ajuba (ajuba LIM protein)
Protein type: Cell adhesion; Motility/polarity/chemotaxis; Transcription, coactivator/corepressor
UniProt: Q91XC0
